MNXR202702: reaction in the MetaNetX namespace

Reaction: 1-O-alkyl-3-acylglycerol (MNXM413510) + CoA (MNXM727276) = 1-O-alkylglycerol (MNXM413517) + an acyl-CoA (MNXM729257)
Not balanced or not checked.

The same reaction in each source database:
- Rhea 77627: 1-O-alkylglycerol + an acyl-CoA = 1-O-alkyl-3-acylglycerol + CoA
